Curated chemical-gene interactions, Comparative Toxicogenomics Database
Organism: Pimephales promelas

Interactions in context:
- [Water Pollutants, Chemical co-treated with the compound] results in increased expression of ABHD4 mRNA (PMID 23246600)
- [Water Pollutants, Chemical co-treated with the compound] results in decreased expression of ACAD11 mRNA (PMID 23246600)
- [Water Pollutants, Chemical co-treated with the compound] results in increased expression of ACP5B mRNA (PMID 23246600)
- [Water Pollutants, Chemical co-treated with the compound] results in decreased expression of ACTB1 mRNA (PMID 23246600)
- [Water Pollutants, Chemical co-treated with the compound] results in decreased expression of AL3A2 mRNA (PMID 23246600)
- [Water Pollutants, Chemical co-treated with the compound] results in decreased expression of APOBB.1 mRNA (PMID 23246600)
- [Water Pollutants, Chemical co-treated with the compound] results in decreased expression of ARRDC3A mRNA (PMID 23246600)
- [Water Pollutants, Chemical co-treated with the compound] results in increased expression of ARSB mRNA (PMID 23246600)
- [Water Pollutants, Chemical co-treated with the compound] results in increased expression of ATF4B mRNA (PMID 23246600)
- [Water Pollutants, Chemical co-treated with the compound] results in decreased expression of ATP1A1B mRNA (PMID 23246600)
- [Water Pollutants, Chemical co-treated with the compound] results in increased expression of CALR3B mRNA (PMID 23246600)
- the compound inhibits the reaction [Water Pollutants results in increased expression of CASP9 mRNA] (PMID 23022117)
- [Water Pollutants, Chemical co-treated with the compound] results in decreased expression of CDC42EP4A mRNA (PMID 23246600)
- [Water Pollutants, Chemical co-treated with the compound] results in increased expression of CDH1 mRNA (PMID 23246600)
- [Water Pollutants, Chemical co-treated with the compound] results in increased expression of CEBPD mRNA (PMID 23246600)
- [Water Pollutants, Chemical co-treated with the compound] results in increased expression of CLPXB mRNA (PMID 23246600)
- [Water Pollutants, Chemical co-treated with the compound] results in decreased expression of CMTM6 mRNA (PMID 23246600)
- [Water Pollutants, Chemical co-treated with the compound] results in increased expression of COPE mRNA (PMID 23246600)
- [Water Pollutants, Chemical co-treated with the compound] results in decreased expression of CPDA mRNA (PMID 23246600)
- [Water Pollutants, Chemical co-treated with the compound] results in decreased expression of CPN1 mRNA (PMID 23246600)
- [Water Pollutants, Chemical co-treated with the compound] results in increased expression of CTSZ mRNA (PMID 23246600)
- the compound inhibits the reaction [Water Pollutants results in increased expression of CYP11A mRNA] (PMID 22856545)
- [the compound co-treated with Water Pollutants] results in decreased expression of CYP17 mRNA (PMID 22856545)
- [the compound co-treated with Water Pollutants] results in increased expression of CYP17 mRNA (PMID 22856545)
- the compound inhibits the reaction [Water Pollutants results in increased expression of CYP19B mRNA] (PMID 22856545)
- the compound inhibits the reaction [Water Pollutants results in increased expression of CYP3A protein] (PMID 23022117)
- [Water Pollutants, Chemical co-treated with the compound] results in decreased expression of DLC mRNA (PMID 23246600)
- [Water Pollutants, Chemical co-treated with the compound] results in decreased expression of DPEP3 mRNA (PMID 23246600)
- [Water Pollutants, Chemical co-treated with the compound] results in increased expression of DYNLL1 mRNA (PMID 23246600)
- [Water Pollutants, Chemical co-treated with the compound] results in increased expression of EBP mRNA (PMID 23246600)
- [Water Pollutants, Chemical co-treated with the compound] results in increased expression of EDF1 mRNA (PMID 23246600)
- [Water Pollutants, Chemical co-treated with the compound] results in increased expression of EEF2 mRNA (PMID 23246600)
- [Water Pollutants, Chemical co-treated with the compound] results in decreased expression of EEF2L2 mRNA (PMID 23246600)
- [Water Pollutants, Chemical co-treated with the compound] results in decreased expression of ENOSF1 mRNA (PMID 23246600)
- [Water Pollutants, Chemical co-treated with the compound] results in increased expression of ENPP6 mRNA (PMID 23246600)
- the compound inhibits the reaction [Water Pollutants results in increased expression of ESR1 mRNA] (PMID 22856545)
- [Water Pollutants, Chemical co-treated with the compound] results in decreased expression of FAM102BB mRNA (PMID 23246600)
- [Water Pollutants, Chemical co-treated with the compound] results in decreased expression of FAM78AB mRNA (PMID 23246600)
- [Water Pollutants, Chemical co-treated with the compound] results in decreased expression of FBLN7 mRNA (PMID 23246600)
- the compound inhibits the reaction [Water Pollutants results in increased expression of FSHB mRNA] (PMID 22856545)
- the compound inhibits the reaction [Water Pollutants results in increased expression of FSHR mRNA] (PMID 22856545)
- [Water Pollutants, Chemical co-treated with the compound] results in decreased expression of FUBP3 mRNA (PMID 23246600)
- [Water Pollutants, Chemical co-treated with the compound] results in increased expression of GAPDHS mRNA (PMID 23246600)
- [Water Pollutants, Chemical co-treated with the compound] results in decreased expression of GCSHB mRNA (PMID 23246600)
- [Water Pollutants, Chemical co-treated with the compound] results in decreased expression of GK5 mRNA (PMID 23246600)
- [the compound co-treated with Water Pollutants] results in increased expression of GNRH2 mRNA (PMID 22856545)
- [Water Pollutants, Chemical co-treated with the compound] results in decreased expression of GOLGA7 mRNA (PMID 23246600)
- [Water Pollutants, Chemical co-treated with the compound] results in decreased expression of GPD1B mRNA (PMID 23246600)
- [Water Pollutants, Chemical co-treated with the compound] results in decreased expression of GPR137C mRNA (PMID 23246600)
- [Water Pollutants, Chemical co-treated with the compound] results in decreased expression of HLFA mRNA (PMID 23246600)
- the compound inhibits the reaction [Water Pollutants results in increased expression of HSD3B mRNA] (PMID 22856545)
- [Water Pollutants, Chemical co-treated with the compound] results in increased expression of IDI1 mRNA (PMID 23246600)
- [Water Pollutants, Chemical co-treated with the compound] results in decreased expression of IGFBP2B mRNA (PMID 23246600)
- [Water Pollutants, Chemical co-treated with the compound] results in decreased expression of IQGAP2 mRNA (PMID 23246600)
- [Water Pollutants, Chemical co-treated with the compound] results in increased expression of IRF6 mRNA (PMID 23246600)
- [Water Pollutants, Chemical co-treated with the compound] results in decreased expression of JARID2A mRNA (PMID 23246600)
- the compound inhibits the reaction [Water Pollutants results in increased expression of KISS1R mRNA] (PMID 22856545)
- [Water Pollutants, Chemical co-treated with the compound] results in decreased expression of L1CAMA mRNA (PMID 23246600)
- [Water Pollutants, Chemical co-treated with the compound] results in decreased expression of LANCL1 mRNA (PMID 23246600)
- the compound inhibits the reaction [Water Pollutants results in increased expression of LHB mRNA] (PMID 22856545)
- the compound inhibits the reaction [Water Pollutants results in increased expression of LHR mRNA] (PMID 22856545)
- [Water Pollutants, Chemical co-treated with the compound] results in increased expression of METRNL mRNA (PMID 23246600)
- [Water Pollutants, Chemical co-treated with the compound] results in increased expression of NCSTN mRNA (PMID 23246600)
- [Water Pollutants, Chemical co-treated with the compound] results in decreased expression of NDRG1A mRNA (PMID 23246600)
- [Water Pollutants, Chemical co-treated with the compound] results in increased expression of NDUFB2 mRNA (PMID 23246600)
- [Water Pollutants, Chemical co-treated with the compound] results in increased expression of NOCTA mRNA (PMID 23246600)
- [Water Pollutants, Chemical co-treated with the compound] results in decreased expression of NR1D4A mRNA (PMID 23246600)
- [Water Pollutants, Chemical co-treated with the compound] results in increased expression of NUBP2 mRNA (PMID 23246600)
- [Water Pollutants, Chemical co-treated with the compound] results in decreased expression of OAT mRNA (PMID 23246600)
- [Water Pollutants, Chemical co-treated with the compound] results in decreased expression of PALM3 mRNA (PMID 23246600)
- [Water Pollutants, Chemical co-treated with the compound] results in increased expression of PGD mRNA (PMID 23246600)
- [Water Pollutants, Chemical co-treated with the compound] results in increased expression of PIGF mRNA (PMID 23246600)
- [Water Pollutants, Chemical co-treated with the compound] results in decreased expression of PPARGC1A mRNA (PMID 23246600)
- [Water Pollutants, Chemical co-treated with the compound] results in decreased expression of PPP1R3CB mRNA (PMID 23246600)
- [Water Pollutants, Chemical co-treated with the compound] results in increased expression of PPP2CB mRNA (PMID 23246600)
- [Water Pollutants, Chemical co-treated with the compound] results in increased expression of RHOAB mRNA (PMID 23246600)
- [Water Pollutants, Chemical co-treated with the compound] results in increased expression of SELENOT1A mRNA (PMID 23246600)
- [Water Pollutants, Chemical co-treated with the compound] results in decreased expression of SF3A1 mRNA (PMID 23246600)
- [Water Pollutants, Chemical co-treated with the compound] results in increased expression of SIK2B mRNA (PMID 23246600)
- [Water Pollutants, Chemical co-treated with the compound] results in increased expression of SLC16A8 mRNA (PMID 23246600)
- [Water Pollutants, Chemical co-treated with the compound] results in decreased expression of SLC25A32A mRNA (PMID 23246600)
- [Water Pollutants, Chemical co-treated with the compound] results in decreased expression of SLC35D1B mRNA (PMID 23246600)
- [Water Pollutants, Chemical co-treated with the compound] results in decreased expression of SLC37A4A mRNA (PMID 23246600)
- [Water Pollutants, Chemical co-treated with the compound] results in increased expression of SLC39A7 mRNA (PMID 23246600)
- [Water Pollutants, Chemical co-treated with the compound] results in decreased expression of SLCO1C1 mRNA (PMID 23246600)
- [Water Pollutants, Chemical co-treated with the compound] results in decreased expression of SLMAPA mRNA (PMID 23246600)
- [Water Pollutants, Chemical co-treated with the compound] results in decreased expression of SNX7 mRNA (PMID 23246600)
- the compound inhibits the reaction [Water Pollutants results in increased expression of SOD1 mRNA] (PMID 23022117)
- [Water Pollutants, Chemical co-treated with the compound] results in increased expression of SRP72 mRNA (PMID 23246600)
- [Water Pollutants, Chemical co-treated with the compound] results in increased expression of SSR1 mRNA (PMID 23246600)
- [Water Pollutants, Chemical co-treated with the compound] results in decreased expression of STK11IP mRNA (PMID 23246600)
- [Water Pollutants, Chemical co-treated with the compound] results in increased expression of TCN2 mRNA (PMID 23246600)
- [Water Pollutants, Chemical co-treated with the compound] results in increased expression of TIMM8B mRNA (PMID 23246600)
- [Water Pollutants, Chemical co-treated with the compound] results in decreased expression of TMEM176L.1 mRNA (PMID 23246600)
- [Water Pollutants, Chemical co-treated with the compound] results in increased expression of TNIP1 mRNA (PMID 23246600)
- [Water Pollutants, Chemical co-treated with the compound] results in increased expression of TUBB4B mRNA (PMID 23246600)
- [Water Pollutants, Chemical co-treated with the compound] results in decreased expression of UBAP2L mRNA (PMID 23246600)
- [Water Pollutants, Chemical co-treated with the compound] results in decreased expression of UGT1B5 mRNA (PMID 23246600)
- [Water Pollutants, Chemical co-treated with the compound] results in increased expression of XBP1 mRNA (PMID 23246600)
- [Water Pollutants, Chemical co-treated with the compound] results in decreased expression of ZFP36L1A mRNA (PMID 23246600)

Compound: Ozone (MeSH D010126)
